Reaction: sarcosine:ferredoxin oxidoreductase (demethylating)
KEGG reaction R13029

Equation
Sarcosine + 2 Oxidized ferredoxin + H2O <=> Glycine + Formaldehyde + 2 Reduced ferredoxin + 2 H+

Compounds
* H2O (C00001, H2O)
* Glycine (C00037, C2H5NO2)
* Formaldehyde (C00067, CH2O)
* H+ (C00080, H)
* Reduced ferredoxin (C00138)
* Oxidized ferredoxin (C00139)
* Sarcosine (C00213, C3H7NO2)

Substrate-product pairs
* Glycine / Sarcosine (RC00060)

Pathways
* Glycine, serine and threonine metabolism (map00260)
* Metabolic pathways (map01100)

Modules
* Betaine degradation, bacteria, betaine => pyruvate (M00975)

Enzymes
* N,N-dimethylglycine/sarcosine dehydrogenase (ferredoxin) (EC 1.5.7.3)

Orthologs
* N,N-dimethylglycine/sarcosine dehydrogenase (dgcA, ddhC, K21833)
* N,N-dimethylglycine/sarcosine dehydrogenase ferredoxin subunit (dgcB, K21834)
* N,N-dimethylglycine/sarcosine catabolism electron transfer flavoprotein subunit alpha (etfA, K25960)
* N,N-dimethylglycine/sarcosine catabolism electron transfer flavoprotein subunit beta (etfB, K25961)

Cross-references
* RHEA: 74158
